EC 2.7.1.30, glycerol kinase (SABIO-RK enzyme)
Other names: ATP:glycerol 3-phosphotransferase; glycerokinase; GK; ATP:glycerol-3-phosphotransferase; glycerol kinase (phosphorylating); glyceric kinase
Class: Transferases > Transferring phosphorous-containing groups > Phosphotransferases with an alcohol group as acceptor

Reactions measured:
- ATP + Glycerol <-> ADP + sn-Glycerol 3-phosphate
- CTP + Glycerol <-> sn-Glycerol 3-phosphate + CDP
- GTP + Glycerol <-> GDP + sn-Glycerol 3-phosphate
- UTP + Glycerol <-> UDP + sn-Glycerol 3-phosphate